Kinetic measurements of one enzymatic reaction
Homo sapiens: With other acceptors (EC 1.3.99), ACAD9 (Q9H845). Source: Human Acyl-CoA dehydrogenase-9 plays a novel role in the mitochondrial beta-oxidation of unsaturated fatty acids (PMID 16020546).
  - forward direction; tissue fibroblast; rate law Michaelis-Menten; recombinant; 32 °C; kcat/Km(Palmitoleoyl-CoA) 1.8e+04 M^-1 s^-1, Km(Palmitoleoyl-CoA) 7e-07 M, concentration(Palmitoleoyl-CoA) 1e-07 to 4.5e-05 M, concentration(Electron-transferring flavoprotein) 1e-06 M

Reaction: Electron-transferring flavoprotein + Palmitoleoyl-CoA <-> Reduced electron-transferring flavoprotein + trans-2,trans-9-Hexadecadienoyl-CoA (SABIO-RK)